C4 photosynthetic carbon assimilation cycle, NADP-ME type in Escherichia coli DH1
Subsystem of iEcDH1_1363, a genome-scale metabolic model of Escherichia coli DH1. It holds 2 reactions.
The model file names no subsystems; reactions are grouped by the subsystem or pathway that their identifiers have in BiGG, VMH, KEGG or MetaCyc, so a group may be only a fragment of its pathway.

Boundary reactions, extracellular space, leaves the system: L-Malate; Pyruvate.